Plasmodium falciparum prolyl-tRNA synthetase
Class: protein
Family: Aminoacyl-tRNA synthetases

Ligands:
1. compound 1 [PMID: 33929818] (pIC50 7.7; plasmodium falciparum nf54; [3H]-hypoxanthine incorporation assay (72h); PMID 33929818)
2. compound 1 [PMID: 33929818] (pIC50 7.6; plasmodium falciparum dd2; [3H]-hypoxanthine incorporation assay (72h); PMID 33929818)
3. compound 1 [PMID: 33929818] (pIC50 7.7; plasmodium falciparum k1; [3H]-hypoxanthine incorporation assay (72h); PMID 33929818)
4. compound 1 [PMID: 33929818] (pIC50 8.0; plasmodium falciparum 3d7; DAPI incorporation assay (72h); PMID 33929818)
5. compound 1 [PMID: 33929818] (pIC50 7.8; plasmodium falciparum tm90c2b; [3H]-hypoxanthine incorporation assay (72h); PMID 33929818)
6. compound 1 [PMID: 33929818] (pIC50 7.7; plasmodium falciparum 7g8; [3H]-hypoxanthine incorporation assay (72h); PMID 33929818)
7. halofuginone (pEC50 9.1; plasmodium falciparum 3d7; SYBR Green assay; PMID 25995223)
8. halofuginone (pEC50 9.1; plasmodium falciparum dd2; SYBR Green assay; PMID 25995223)
9. halofuginone (pIC50 7.8; plasmodium berghei; PMID 22438279)